Kininogen-1 (KNG1, UniProt P01042)

Organism: Homo sapiens

Reactions it takes part in:
Coagulation factor XII => Coagulation factor XIIa + Kininogen-1; catalysed by Plasma kallikrein, Collagen alpha-1(I) chain

Function:
(1) Kininogens are inhibitors of thiol proteases; (2) HMW-kininogen plays an important role in blood coagulation by helping to position optimally prekallikrein and factor XI next to factor XII; (3) HMW-kininogen inhibits the thrombin- and plasmin- induced aggregation of thrombocytes; (4) the active peptide bradykinin that is released from HMW-kininogen shows a variety of physiological effects:(4A) influence in smooth muscle contraction, (4B) induction of hypotension, (4C) natriuresis and diuresis, (4D) decrease in blood glucose level, (4E) it is a mediator of inflammation and causes (4E1) increase in vascular permeability, (4E2) stimulation of nociceptors (4E3) release of other mediators of inflammation (e.g. prostaglandins), (4F) it has a cardioprotective effect (directly via bradykinin action, indirectly via endothelium-derived relaxing factor action); (5) LMW-kininogen inhibits the aggregation of thrombocytes; (6) LMW- kininogen is in contrast to HMW-kininogen not involved in blood clotting